RS-102221
Type: synthetic organic

Targets:
1. 5-HT2A receptor [Htr2a] (antagonist; pKi 6.8; rat; PMID 9225287)
2. 5-HT2A receptor [HTR2A] (antagonist; pKi 5.5-6.0; human; PMID 15322733, 9225287)
3. 5-HT2B receptor [HTR2B] (antagonist; pKi 6.0-6.1; human; PMID 15322733, 9225287)
4. 5-HT2C receptor [Htr2c] (antagonist; pKi 8.4; rat; PMID 9225287)
5. 5-HT2C receptor [HTR2C] (antagonist, selective; pKi 8.3-8.4; human; PMID 15322733, 9225287)